Type: protein
Organism: Homo sapiens

Curated causal relations that act on it:
- NDRG1 (Protein NDRG1) up-regulates [this protein] by binding.
  Evidence (PMID 17786215; Homo sapiens, breast cancer cell, prostate gland cancer cell): In this report evidence is provided that ndrg1 is a [this protein] effector protein that localizes to perinuclear recycling/sorting vesicles in the trans golgi network by binding to phophatidylinositol 4-phosphate and is involved in recycling of e-cadherin. This is the first demonstration providing evidence that ndrg1 is a [this protein] effector recruiting to recycling/sorting endosomes.

Regulated entity: RAB4A
Identifier: P20338
Protein name: Ras-related protein Rab-4A